CDP-ascarylose biosynthesis: steps and enzymes across species

Class: Nucleotide-sugar biosynthesis. Curated in 2 organisms.

Members:
- CDP-6-deoxy-L-threo-D-glycero-4-hexulose-3-dehydrase reductase (EC 1.17.1.-), 2 proteins
